MNXR177193: HMCS

Reaction: Mo-molybdopterin (MNXM1104368) + L-cysteine (MNXM738068) = L-alanine (MNXM1105732) + thio-Mo-molybdopterin (MNXM570908) + H2O (WATER)
Not balanced or not checked.
Compounds:
- Mo-molybdopterin (MNXM1104368; chebi:71302), C10H10MoN5O9PS2, charge -4, SMILES NC1=NC2=C(N[C@H]3C4=C(S[Mo-](=O)(=O)([O-])S4)[C@@H](COP(=O)([O-])[O-])O[C@H]3N2)C(=O)N1
- L-cysteine (MNXM738068; chebi:35235), C3H7NO2S, charge 0, SMILES [NH3+][C@@H](CS)C(=O)[O-]
- L-alanine (MNXM1105732; chebi:57972), C3H7NO2, charge 0, SMILES C[C@H]([NH3+])C(=O)[O-]
- thio-Mo-molybdopterin (MNXM570908; chebi:82685), C10H10MoN5O8PS3, charge -4, SMILES NC1=NC2=C(N[C@H]3C4=C(S[Mo-](=O)([O-])(=S)S4)[C@@H](COP(=O)([O-])[O-])O[C@H]3N2)C(=O)N1
- H2O (WATER; mnx:WATER), H2O, charge 0, SMILES [H]O[H]
EC numbers: 2.8.1.9 (molybdenum cofactor sulfurtransferase)

The same reaction in each source database:
- ModelSEED rxn24844 (HMCS; ABA3; L-cysteine:molybdenum cofactor sulfurtransferase; MoCo sulfurase; MoCo sulfurtransferase; RXN-8351.c; molybdenum cofactor sulfurase; molybdenum cofactor sulfurtransferase): 2 H+ + L-Cysteine + Molybdoenzyme molybdenum cofactor = H2O + L-Alanine + MoOS(OH)Dtpp-mP
